Ubiquinone biosynthesis monooxygenase COQ6 (gene COQ6, UniProt Q9Y2Z9, HMDBP07420); also called Coenzyme Q10 monooxygenase 6

Organism: Homo sapiens
EC: 1.14.15.45, 1.14.15.46
General function: Involved in monooxygenase activity
Domains: FAD_binding_3 (PF01494)

Reactions:
reaction R04982 (experimental data)
reaction R08773 (experimental data)

Pathways:
Ubiquinone and other terpenoid-quinone biosynthesis (map00130); Ubiquinone Biosynthesis (SMP00065); ubiquinone biosynthesis

Associated metabolites:
Difucosyllactohexaose; 2-Hexaprenyl-6-methoxyphenol; FAD; 2-Hexaprenyl-6-methoxy-1,4-benzoquinone; Oxygen; Water; 2-Polyprenyl-6-methoxyphenol; 2-Polyprenyl-6-methoxy-1,4-benzoquinone

Gene Ontology:
Biological process: ubiquinone biosynthetic process
Cellular component: cell projection; Golgi apparatus; mitochondrion
Function: monooxygenase activity; oxidoreductase activity, acting on paired donors, with incorporation or reduction of molecular oxygen, nadh or nadph as one donor, and incorporation of one atom of oxygen; fad or fadh2 binding; adenyl nucleotide binding; nucleoside binding; catalytic activity; purine nucleoside binding; binding; oxidoreductase activity
Molecular function: oxidoreductase activity, acting on paired donors, with incorporation or reduction of molecular oxygen, NADH or NADPH as one donor, and incorporation of one atom of oxygen; flavin adenine dinucleotide binding
Process: metabolic process; cofactor metabolic process; oxidation reduction; cellular metabolic process; ubiquinone biosynthetic process; coenzyme metabolic process; oxidoreduction coenzyme metabolic process; ubiquinone metabolic process

References:
PMID 15489334, PMID 10810093